Curated chemical-gene interactions, Comparative Toxicogenomics Database
Organism: organism not stated

Interactions in context:
- GSTT1 protein results in increased metabolism of the compound (PMID 20837120)

Compound: Methylene Chloride (MeSH D008752)
